Organism: Homo sapiens
Source: miRTarBase
Content: experimentally tested microRNA to target interactions; genes are those of the organism named

Weak evidence from HITS-CLIP, PMID 19536157 (1):
UTP15

Weak evidence from HITS-CLIP, PMID 22927820 (1):
MKLN1

Weak evidence from HITS-CLIP, PMID 23313552 (6):
MBNL1, PERP, PRDM10, SLC16A9, SLC30A6, SLCO3A1

Weak evidence from HITS-CLIP, PMID 23706177 (1):
UBL3

Weak evidence from HITS-CLIP, PMID 23824327 (10):
AADAC ACSBG1 ASAH2 ASAH2B ATXN2 CEP63 MMAB TRAK1 ZC3H13 ZC3H14

Weak evidence from HITS-CLIP, PMID 27418678 (2):
HMGN3, RNF183

Weak evidence from PAR-CLIP, HITS-CLIP, PMID 21572407 (1):
- UBR3 (ubiquitin protein ligase E3 component n-recognin 3)

Weak evidence from PAR-CLIP, PMID 20371350 (6):
- YY1 (YY1 transcription factor)
- TEF (TEF transcription factor, PAR bZIP family member)
- XKR7 (XK related 7)
- CAPZA2 (capping actin protein of muscle Z-line subunit alpha 2)
- SKI (SKI proto-oncogene)
- CPSF6 (cleavage and polyadenylation specific factor 6)

Weak evidence from PAR-CLIP, PMID 21572407 (27):
CCDC83, OSCAR, USP46, RSL24D1, PRDM4, PRSS21, TAOK1, SOCS5, DECR1, KANK1, ZBTB44, CDK17, FEM1B, ATP5MC3, COX6B1, DHCR7, CREBL2, ASH1L, GPR27, USP48, NFATC2IP, PNRC2, CNKSR3, SALL1, PTP4A1,
HOXA13, PTPRD

Weak evidence from PAR-CLIP, PMID 22012620 (3):
DDAH1, TGIF1, TMEM44

Weak evidence from PAR-CLIP, PMID 22291592 (1):
SLC7A5P2

Weak evidence from PAR-CLIP, PMID 23446348 (12):
DYNLT1 SPRED1 SBNO1 GAS2L3 TMEM100 ZNF507 TNRC6A NUP50 PLAG1 ARPP19 DEPDC1 WEE1

Weak evidence from PAR-CLIP, PMID 23592263 (9):
ATAD5, CHAC1, CPEB2, CREBRF, MAPK8, NAPG, SFT2D2, VEGFA, ZC3H10

Weak evidence from PAR-CLIP, PMID 24398324 (11):
AGO2, C3orf38, DCTN5, HSPE1-MOB4, MOB4, PARD6B, SMAD7, SRPRA, TLK1, USP53, ZMAT3

Weak evidence from PAR-CLIP, PMID 26701625 (3):
EREG NLRP9 ZNF436

Weak evidence from PAR-CLIP, PMID 27292025 (3):
KLHDC7A, RFK, VOPP1

microRNA: hsa-miR-374b-3p
